# C9orf72-SMCR8 complex

Organism: Homo sapiens
Source: CORUM
Cell line: HEK293T cells
Purification: coimmunoprecipitation
Reference: PMID 27193190

The ALS (amyotrophic lateral sclerosis) and FTLD (frontotemporal lobar degeneration) associated protein C9orf72 interacts with SMCR8 and WDR41 to regulate the autophagy-lysosome pathway. WDR41 is tightly associated with the Golgi complex. WDR41 interacts with the C9orf72/SMCR8 dimer to form ternary complex, which then interacts with the FIP200/Ulk1/ATG13/ATG101 complex.

Subunits (2):
- SMCR8 (SMCR8-C9orf72 complex subunit): Guanine nucleotide exchange protein SMCR8
- C9orf72 (C9orf72-SMCR8 complex subunit): Guanine nucleotide exchange factor C9orf72

Functions: Golgi membrane; autophagy
Disease: Hexanucleotide repeat expansion in the C9orf72 gene has been shown to be the main cause of ALS (amyotrophic lateral sclerosis) / FTLD (frontotemporal lobar degeneration).
